DMC1 (Homo sapiens): relations recorded in Comparative Toxicogenomics Database
Pathway Commons computed the links between genes from records about chemicals. Many just mean that two genes share a chemical or a treatment in the cited papers.

DMC1 is affected by 2-palmitoylglycerol [PMID 37199045]; CGP 52608 [PMID 28238834]; N(alpha)-methyl-L-tryptophan [PMID 31054353]; aflatoxin B1 [PMID 27153756]; all-trans-retinoic acid [PMID 33167477]; benzo[a]pyrene [PMID 19152381]; bromoacetate [PMID 19753638]; cadmium atom [PMID 35301059]; cadmium dichloride [PMID 26472689]; chloropicrin [PMID 26352163]; crocidolite asbestos [PMID 29523930]; entinostat [PMID 27188386]; myristicin [PMID 24792648]; sunitinib [PMID 31533062]; temozolomide [PMID 31758290]; valproic acid [PMID 25979313].
DMC1 is in a complex with RORA.